# RABGEF1
Organism: Homo sapiens

Complexes listed under this subunit:
RABGEF1 x4 [PDB; PDB:4n3x]
RABGEF1, RAB21 [PDB; PDB:2ot3]